EC 4.2.3.116: (+)-camphene synthase

Class: Lyases (EC 4.-.-.-) > Carbon-oxygen lyases (EC 4.2.-.-) > Acting on phosphates (EC 4.2.3.-)
Reaction catalysed:
- (2E)-geranyl diphosphate = (1R,4S)-camphene + diphosphate
Rhea reactions: (2E)-geranyl diphosphate = (1R,4S)-camphene + diphosphate (RHEA:32567)
Comments:
- Cyclase I of Salvia officinalis (sage) gives about equal parts (+)-camphene and (+)-alpha-pinene.
- (3R)-Linalyl diphosphate can also be used by the enzyme in preference to (3S)-linalyl diphosphate.
- See also EC 4.2.3.121.
Cofactors recorded on its proteins: Mg(2+) (1)
Pathways recorded on its proteins:
- Terpene metabolism; (R)-camphor biosynthesis (1)

Swiss-Prot proteins (1 in 1 organisms):
- Salvia officinalis (Sage): O81192
